Pathway figure: Extrachromosomal circular DNA (eccDNA): an emerging star in cancer
Paper: Extrachromosomal circular DNA (eccDNA): an emerging star in cancer. Ruomeng Li, et al. Biomark Res. 2022;10:53. PMC9327165, F4
Possible Homo sapiens genes, matched automatically to the figure's text: MTX1, DHFR, NPC1, IFNA1, STING1, CGAS, ATP8A2, MTG1

Caption: The mechanism of eccDNA. A EccDNA amplifies the DHFR gene on the chromosome. Overexpression of the DHFR gene leads to a large amount of DHFR in cells; thus, methotrexate (MTX) cannot effectively prevent DHFR from participating in the interchange of FH2 and FH4, which convert d-UMP to d-TMP. The d-TMP is helpful for gene replication, leading to instability and mutation of the tumor. B Transcriptionally active ecDNAs are polymerized by the transcriptional complex and become enhancers that regulate transcription. This enhancer functions by binding to the relevant chromosomal genes, thereby activating the expression of genes associated with tumorigenesis. C In senescent cells, functional NPCs on the nuclear membrane tend to become dysfunctional, which means that cells are not capable of excluding eccDNA from the extranucleus. Gathering in the nucleus can largely be defined as a symbol of senescent cells. D EccDNA is manufactured, leaves the nucleus, and activates the cGAS protein in tumors. ATP and GTP thus form into cGAMP, combing with STING protein on the endoplasmic reticulum (ER), combining STING protein to change its position to the Golgi complex (GC). This whole process is named the cGAS-STING pathway. The chromosomal genes NK-κB and IRF3 are stimulated by this pathway, processing IFN and immune-related cytokines and then inducing the immune response in the body
